Organism: Burkholderia mallei (strain NCTC 10247)

Member: D-alanine--D-alanine ligase, gene ddl (BMA10247_3234), UniProt A3MR65, EC 6.3.2.4
  2 D-alanine + ATP = D-alanyl-D-alanine + ADP + phosphate + H(+) [RHEA:11224]
  Cofactors: Mg(2+), Mn(2+)
  Location: Cytoplasm
  Evidence for the pathway: by sequence model
Member: Phospho-N-acetylmuramoyl-pentapeptide-transferase, gene mraY (BMA10247_3229), UniProt A3MR60, EC 2.7.8.13
  UDP-N-acetyl-alpha-D-muramoyl-L-alanyl-gamma-D-glutamyl-meso-2,6-diaminopimeloyl-D-alanyl-D-alanine + di-trans,octa-cis-undecaprenyl phosphate = di-trans,octa-cis-undecaprenyl diphospho-N-acetyl-alpha-D-muramoyl-L-alanyl-D-glutamyl-meso-2,6-diaminopimeloyl-D-alanyl-D-alanine + UMP [RHEA:28386]
  Cofactors: Mg(2+)
  Location: Cell inner membrane; Multi-pass membrane protein
  Function: Catalyzes the initial step of the lipid cycle reactions in the biosynthesis of the cell wall peptidoglycan: transfers peptidoglycan precursor phospho-MurNAc-pentapeptide from UDP-MurNAc-pentapeptide onto the lipid carrier undecaprenyl phosphate, yielding undecaprenyl-pyrophosphoryl-MurNAc-pentapeptide, known as lipid I.
  Evidence for the pathway: by sequence model
Member: UDP-N-acetylenolpyruvoylglucosamine reductase, gene murB (BMA10247_0123), UniProt A3MHG6, EC 1.3.1.98
  UDP-N-acetyl-alpha-D-muramate + NADP(+) = UDP-N-acetyl-3-O-(1-carboxyvinyl)-alpha-D-glucosamine + NADPH + H(+) [RHEA:12248]
  Cofactors: FAD
  Location: Cytoplasm
  Evidence for the pathway: by sequence model
Member: UDP-N-acetylmuramate--L-alanine ligase, gene murC (BMA10247_3233), UniProt A3MR64, EC 6.3.2.8
  UDP-N-acetyl-alpha-D-muramate + L-alanine + ATP = UDP-N-acetyl-alpha-D-muramoyl-L-alanine + ADP + phosphate + H(+) [RHEA:23372]
  Location: Cytoplasm
  Function: Cell wall formation.
  Evidence for the pathway: by sequence model
Member: UDP-N-acetylmuramoylalanine--D-glutamate ligase, gene murD (BMA10247_3230), UniProt A3MR61, EC 6.3.2.9
  UDP-N-acetyl-alpha-D-muramoyl-L-alanine + D-glutamate + ATP = UDP-N-acetyl-alpha-D-muramoyl-L-alanyl-D-glutamate + ADP + phosphate + H(+) [RHEA:16429]
  Location: Cytoplasm
  Function: Cell wall formation. Catalyzes the addition of glutamate to the nucleotide precursor UDP-N-acetylmuramoyl-L-alanine (UMA).
  Evidence for the pathway: by sequence model
Member: UDP-N-acetylglucosamine--N-acetylmuramyl-(pentapeptide) pyrophosphoryl-undecaprenol N-acetylglucosamine transferase, gene murG (BMA10247_3232), UniProt A3MR63, EC 2.4.1.227
  di-trans,octa-cis-undecaprenyl diphospho-N-acetyl-alpha-D-muramoyl-L-alanyl-D-glutamyl-meso-2,6-diaminopimeloyl-D-alanyl-D-alanine + UDP-N-acetyl-alpha-D-glucosamine = di-trans,octa-cis-undecaprenyl diphospho-[N-acetyl-alpha-D-glucosaminyl-(1->4)]-N-acetyl-alpha-D-muramoyl-L-alanyl-D-glutamyl-meso-2,6-diaminopimeloyl-D-alanyl-D-alanine + UDP + H(+) [RHEA:31227]
  Location: Cell inner membrane; Peripheral membrane protein; Cytoplasmic side
  Function: Cell wall formation. Catalyzes the transfer of a GlcNAc subunit on undecaprenyl-pyrophosphoryl-MurNAc-pentapeptide (lipid intermediate I) to form undecaprenyl-pyrophosphoryl-MurNAc-(pentapeptide)GlcNAc (lipid intermediate II).
  Evidence for the pathway: by sequence model

Pathway: peptidoglycan biosynthesis (cell wall biogenesis) in Burkholderia mallei (strain NCTC 10247).
